A compound

Properties:
Formula: C6H8N2O4S2
Exact mass: 235.9925
Mol weight: 236.2687

The compound described above: 1,3-Benzenedisulfonamide
KEGG compound C14182
Also called: m-Benzenedisulfonamide

Cross-references:
CAS: 3701-01-7
PubChem: 17395258
ChEBI: 35085
NIKKAJI: J79.841J
